# CG13506
Organism: Drosophila melanogaster

Receptors in cell-cell communication lists:
- CG13506: listed by FlyPhoneDB2; other; high rank; annotation